mequitazine
Homo sapiens, Comparative Toxicogenomics Database, MeSH C006069

Interactions in context:
- CYP2D6 protein results in increased hydroxylation of mequitazine (PMID 15863898)
- Nicardipine inhibits the reaction [CYP2D6 protein results in increased hydroxylation of mequitazine] (PMID 15863898)
